hanpo-GEM: Reactions with no subsystem (part 2 of 8)
Organism: Ogataea polymorpha
1245 reactions and 360 genes.

reaction | equation | compartment | EC | gene rule | PMID
r_3421: inositolphosphotransferase (PI (1-16:1, 2-16:1) MIPC-D (C26)) | mannosylinositol phosphorylceramide D (C26) [Golgi] + 1-phosphatidyl-1D-myo-inositol (1-16:1, 2-16:1) [Golgi membrane] → inositol phosphomannosylinositol phosphoceramide D (C26) [Golgi] + diglyceride (1-16:1, 2-16:1) [Golgi membrane] | several | 2.-.-.- | Hanpo2_16571 | 18296751, 9368028
r_3422: inositolphosphotransferase (PI (1-18:0, 2-16:1) MIPC-D (C26)) | mannosylinositol phosphorylceramide D (C26) [Golgi] + 1-phosphatidyl-1D-myo-inositol (1-18:0, 2-16:1) [Golgi membrane] → inositol phosphomannosylinositol phosphoceramide D (C26) [Golgi] + diglyceride (1-18:0, 2-16:1) [Golgi membrane] | several | 2.-.-.- | Hanpo2_16571 | 18296751, 9368028
r_3423: inositolphosphotransferase (PI (1-18:1, 2-16:1) MIPC-D (C26)) | mannosylinositol phosphorylceramide D (C26) [Golgi] + 1-phosphatidyl-1D-myo-inositol (1-18:1, 2-16:1) [Golgi membrane] → inositol phosphomannosylinositol phosphoceramide D (C26) [Golgi] + diglyceride (1-18:1, 2-16:1) [Golgi membrane] | several | 2.-.-.- | Hanpo2_16571 | 18296751, 9368028
r_3424: inositolphosphotransferase (PI (1-16:0, 2-18:1) MIPC-D (C26)) | mannosylinositol phosphorylceramide D (C26) [Golgi] + 1-phosphatidyl-1D-myo-inositol (1-16:0, 2-18:1) [Golgi membrane] → inositol phosphomannosylinositol phosphoceramide D (C26) [Golgi] + diglyceride (1-16:0, 2-18:1) [Golgi membrane] | several | 2.-.-.- | Hanpo2_16571 | 18296751, 9368028
r_3425: inositolphosphotransferase (PI (1-16:1, 2-18:1) MIPC-D (C26)) | mannosylinositol phosphorylceramide D (C26) [Golgi] + 1-phosphatidyl-1D-myo-inositol (1-16:1, 2-18:1) [Golgi membrane] → inositol phosphomannosylinositol phosphoceramide D (C26) [Golgi] + diglyceride (1-16:1, 2-18:1) [Golgi membrane] | several | 2.-.-.- | Hanpo2_16571 | 18296751, 9368028
r_3426: inositolphosphotransferase (PI (1-18:0, 2-18:1) MIPC-D (C26)) | mannosylinositol phosphorylceramide D (C26) [Golgi] + 1-phosphatidyl-1D-myo-inositol (1-18:0, 2-18:1) [Golgi membrane] → inositol phosphomannosylinositol phosphoceramide D (C26) [Golgi] + diglyceride (1-18:0, 2-18:1) [Golgi membrane] | several | 2.-.-.- | Hanpo2_16571 | 18296751, 9368028
r_3427: inositolphosphotransferase (PI (1-18:1, 2-18:1) MIPC-D (C26)) | mannosylinositol phosphorylceramide D (C26) [Golgi] + 1-phosphatidyl-1D-myo-inositol (1-18:1, 2-18:1) [Golgi membrane] → inositol phosphomannosylinositol phosphoceramide D (C26) [Golgi] + diglyceride (1-18:1, 2-18:1) [Golgi membrane] | several | 2.-.-.- | Hanpo2_16571 | 18296751, 9368028
r_1619: 5'-nucleotidase (GMP) | GMP + H2O → guanosine + phosphate | cytoplasm | - | Hanpo2_17232 | 23670538
r_4049: RNA pseudoreaction | 0.042547 AMP + 0.045034 CMP + 0.043434 GMP + 0.049036 UMP → RNA | cytoplasm | - | - | -
r_0964: reduced glutathione via ABC system | ATP [cytoplasm] + glutathione [cytoplasm] + H2O [cytoplasm] → ADP [cytoplasm] + glutathione [vacuole] + H+ [cytoplasm] + phosphate [cytoplasm] | several | - | Hanpo2_16003 or Hanpo2_17109 or Hanpo2_76042 or Hanpo2_90800 | 9729482
r_1168: glutathione transport | glutathione [cytoplasm] ⇌ glutathione [vacuole] | several | - | Hanpo2_16003 or Hanpo2_17109 or Hanpo2_76042 or Hanpo2_90800 | 10790694
r_1028: taurcholate via ABC system | ATP [cytoplasm] + H2O [cytoplasm] + taurocholic acid [cytoplasm] → ADP [cytoplasm] + H+ [cytoplasm] + phosphate [cytoplasm] + taurocholic acid [vacuole] | several | - | Hanpo2_90800 | 9182565
r_1091: xanthine phosphoribosyltransferase | 9H-xanthine + PRPP → diphosphate + xanthosine-5-phosphate | cytoplasm | 2.4.2.- | Hanpo2_15072 or Hanpo2_17420 | -
r_1101: 4-aminobutyrate transport | gamma-aminobutyrate [extracellular] + H+ [extracellular] → gamma-aminobutyrate [cytoplasm] + H+ [cytoplasm] | several | - | Hanpo2_101176 or Hanpo2_15509 or Hanpo2_15786 or Hanpo2_15856 or Hanpo2_16486 or Hanpo2_16672 or Hanpo2_17305 or Hanpo2_81015 or Hanpo2_81921 or Hanpo2_82886 | -
r_4292: 4-Aminobutyraldehyde:NAD+ oxidoreductase | 4-aminobutanal + H2O + NADP(+) ⇌ gamma-aminobutyrate + 2 H+ + NADPH | cytoplasm | 1.2.1.3 | Hanpo2_98060 | -
r_1102: 5-aminolevulinate transport | 5-aminolevulinate [extracellular] + H+ [extracellular] → 5-aminolevulinate [cytoplasm] + H+ [cytoplasm] | several | - | Hanpo2_101176 or Hanpo2_81015 or Hanpo2_82886 | -
r_1622: 5-aminolevulinate transport | 5-aminolevulinate [cytoplasm] ⇌ 5-aminolevulinate [mitochondrion] | several | - | - | -
r_1108: adenine transport | adenine [extracellular] + H+ [extracellular] → adenine [cytoplasm] + H+ [cytoplasm] | several | - | Hanpo2_16973 or Hanpo2_86506 | -
r_1110: ADP/ATP transporter | ADP [cytoplasm] + ATP [mitochondrion] ⇌ ADP [mitochondrion] + ATP [cytoplasm] | several | - | Hanpo2_15396 | 22672422, 7003152, 14998997
r_1113: allantoate uniport | allantoate [extracellular] → allantoate [cytoplasm] | several | - | Hanpo2_24593 or Hanpo2_44554 or Hanpo2_49303 or Hanpo2_51848 or Hanpo2_83649 or Hanpo2_95620 or OLD_rhto_RHTO_06764 | -
r_1114: allantoin uniport | allantoin [extracellular] → allantoin [cytoplasm] | several | - | Hanpo2_95826 | -
r_1115: ammonia transport | ammonium [extracellular] ⇌ ammonium [cytoplasm] | several | - | Hanpo2_16411 or Hanpo2_16797 or Hanpo2_49307 or Hanpo2_83593 | 12966084
r_1119: biotin uptake | biotin [extracellular] + H+ [extracellular] → biotin [cytoplasm] + H+ [cytoplasm] | several | - | Hanpo2_17041 or Hanpo2_92932 | -
r_1120: carnithine-acetylcarnithine carrier | (R)-carnitine [mitochondrion] + O-acetylcarnitine [cytoplasm] → (R)-carnitine [cytoplasm] + O-acetylcarnitine [mitochondrion] | several | - | Hanpo2_74631 | -
r_1191: L-carnitine transport | (R)-carnitine [extracellular] ⇌ (R)-carnitine [cytoplasm] | several | - | Hanpo2_15509 or Hanpo2_15856 or Hanpo2_16672 or Hanpo2_17159 or Hanpo2_17305 or Hanpo2_97839 | -
r_1129: coenzyme A transport | CoA [cytoplasm] → CoA [mitochondrion] | several | - | Hanpo2_95363 | 11158296
r_1130: CTP transport | CMP [mitochondrion] + CTP [cytoplasm] + H+ [cytoplasm] → CMP [cytoplasm] + CTP [mitochondrion] + H+ [mitochondrion] | several | - | Hanpo2_15250 | 16844075
r_4251: CTP:phosphatidate cytidyltransferase | CTP + phosphatidate ⇌ diphosphate + H+ + CDP-diacylglycerol | mitochondrion | 2.7.7.41 | Hanpo2_15093 | -
r_1131: CTP/CMP antiport | CMP [mitochondrion] + CTP [cytoplasm] + 2 H+ [cytoplasm] → CMP [cytoplasm] + CTP [mitochondrion] + 2 H+ [mitochondrion] | several | - | Hanpo2_15250 | 16194150
r_1133: cytosine transport | cytosine [extracellular] + H+ [extracellular] → cytosine [cytoplasm] + H+ [cytoplasm] | several | - | Hanpo2_16973 or Hanpo2_86506 | -
r_1136: D-lactate transport | (R)-lactate [extracellular] + H+ [extracellular] ⇌ (R)-lactate [cytoplasm] + H+ [cytoplasm] | several | - | Hanpo2_16373 | -
r_1146: episterol transport | episterol [extracellular] ⇌ episterol [cytoplasm] | several | - | Hanpo2_15386 or OLD_rhto_RHTO_04782 | 12077145
r_1147: ergosterol transport | ergosterol [extracellular] ⇌ ergosterol [cytoplasm] | several | - | Hanpo2_15386 or OLD_rhto_RHTO_04782 | 12077145
r_1068: UDP-glucose:ergosterol glucosyltransferase | ergosterol + UDP-D-glucose → ergosterol 3-beta-D-glucoside + H+ + UDP | cytoplasm | 2.4.1.173 | Hanpo2_15233 | 10224056
r_1148: ergosterol transport | ergosterol [cell envelope] ⇌ ergosterol [cytoplasm] | several | - | Hanpo2_15386 | 17434796
r_1758: ergosterol transport | ergosterol [endoplasmic reticulum] ⇌ ergosterol [cytoplasm] | several | - | - | -
r_4063: lipid backbone pseudoreaction | 0.00195 1-phosphatidyl-1D-myo-inositol backbone [cytoplasm] + 0.0034 ergosterol [cytoplasm] + 0.00076 fatty acid backbone [cytoplasm] + 0.0045 phosphatidylcholine backbone [cytoplasm] + 0.0035 phosphatidylethanolamine backbone [cytoplasm] + 0.0039 triglyceride backbone [cytoplasm] + 0.00195 phosphatidyl-L-serine backbone [endoplasmic reticulum membrane] → lipid backbone [cytoplasm] | several | - | - | -
r_2108: lipid pseudoreaction - merge | lipid backbone + lipid chain → lipid | cytoplasm | - | - | 18687109
r_1151: fadH2 transport | FADH2 [mitochondrion] → FADH2 [cytoplasm] | several | - | Hanpo2_15348 | 8631763
r_1161: fecosterol transport | fecosterol [extracellular] ⇌ fecosterol [cytoplasm] | several | - | Hanpo2_15386 or OLD_rhto_RHTO_04782 | 12077145
r_1162: fecosterol transport | fecosterol [cell envelope] ⇌ fecosterol [cytoplasm] | several | - | Hanpo2_15386 | 17434796
r_1169: glycero-3-phospho-1-inositol transport | 1-(sn-glycero-3-phospho)-1D-myo-inositol [extracellular] ⇌ 1-(sn-glycero-3-phospho)-1D-myo-inositol [cytoplasm] | several | - | Hanpo2_16001 or Hanpo2_76364 | 15145930
r_1170: glycero-3-phosphocholine transport | sn-glycero-3-phosphocholine [extracellular] ⇌ sn-glycero-3-phosphocholine [cytoplasm] | several | - | Hanpo2_16001 or Hanpo2_76364 | 15145930
r_1171: glycerol transport | glycerol [extracellular] + H+ [extracellular] → glycerol [cytoplasm] + H+ [cytoplasm] | several | - | Hanpo2_15486 or Hanpo2_15983 or Hanpo2_17297 or Hanpo2_17416 or Hanpo2_77931 or Hanpo2_95078 | 15703210, 21623372
r_1173: glycine transport | H+ [extracellular] + L-glycine [extracellular] ⇌ H+ [cytoplasm] + L-glycine [cytoplasm] | several | - | Hanpo2_13497 or Hanpo2_15509 or Hanpo2_15786 or Hanpo2_15788 or Hanpo2_15856 or Hanpo2_16486 or Hanpo2_16672 or Hanpo2_17159 or Hanpo2_17305 or Hanpo2_52178 or Hanpo2_81921 or Hanpo2_98828 | 9573211
r_1811: glycine transport | L-glycine [cytoplasm] ⇌ L-glycine [mitochondrion] | several | - | - | -
r_4214: L-cysteinylglycine dipeptidase | H2O + L-cysteinylglycine ⇌ L-cysteine + L-glycine | cytoplasm | 3.4.13.- | Hanpo2_15270 | -
r_1192: L-cystine transport | H+ [extracellular] + L-cysteine [extracellular] ⇌ H+ [cytoplasm] + L-cysteine [cytoplasm] | several | - | Hanpo2_13497 or Hanpo2_15509 or Hanpo2_15786 or Hanpo2_15788 or Hanpo2_16486 or Hanpo2_17305 or Hanpo2_52178 or Hanpo2_81921 | 9573211
r_4215: Cys-Gly metallodipeptidase DUG1 (EC 3.4.13.-) (Deficient in utilization of glutathione protein 1) (GSH degradosomal complex subunit DUG1) | H2O + R-S-Cysteinylglycine ⇌ L-glycine + S-Substituted L-cysteine | cytoplasm | 3.4.13.- | Hanpo2_15270 | -
r_4218: D-aminoacyl-tRNA deacylase (DTD) (EC 3.1.1.96) (D-tyrosyl-tRNA(Tyr) deacylase) (Gly-tRNA(Ala) deacylase) (EC 3.1.1.-) | H2O + Glycyl-tRNA(Ala) ⇌ L-glycine + tRNA(Ala) | cytoplasm | 3.1.1.96, 3.1.1.- | Hanpo2_49387 | -
r_4252: Thiamine thiazole synthase (Thiazole biosynthetic enzyme) | L-glycine + NAD + Sulfur donor ⇌ 3 H2O + nicotinamide + ADP-5-ethyl-4-methylthiazole-2-carboxylate | cytoplasm | - | Hanpo2_24225 | -
r_0782: nicotinamide N-methyltransferase | nicotinamide + S-adenosyl-L-methionine → 1-methylnicotinamide + S-adenosyl-L-homocysteine | cytoplasm | 2.1.1.- | Hanpo2_50756 or Hanpo2_85369 | 12736687
r_3548: S-adenosyl-L-homocysteine transport, cytoplasm-ER membrane | S-adenosyl-L-homocysteine [cytoplasm] ⇌ S-adenosyl-L-homocysteine [endoplasmic reticulum membrane] | several | - | - | -
r_4233: S-Adenosyl-L-methionine:protein-C-terminal-S-farnesyl-L-cysteine O-methyltransferase | S-adenosyl-L-methionine + Protein C-terminal S-farnesyl-L-cysteine ⇌ S-adenosyl-L-homocysteine + Protein C-terminal S-farnesyl-L-cysteine methyl ester | cytoplasm | 2.1.1.100 | Hanpo2_13167 | -
r_1175: GTP/GDP translocase | GDP [mitochondrion] + GTP [cytoplasm] + H+ [cytoplasm] → GDP [cytoplasm] + GTP [mitochondrion] + H+ [mitochondrion] | several | - | Hanpo2_16490 | 14998997
r_1176: guanine transport | guanine [extracellular] + H+ [extracellular] ⇌ guanine [cytoplasm] + H+ [cytoplasm] | several | - | Hanpo2_16973 or Hanpo2_86506 | -
r_1177: inositol transport | H+ [extracellular] + myo-inositol [extracellular] → H+ [cytoplasm] + myo-inositol [cytoplasm] | several | - | Hanpo2_81976 or Hanpo2_97622 | -
r_3546: myo-inositol transport, cytoplasm-ER membrane | myo-inositol [cytoplasm] ⇌ myo-inositol [endoplasmic reticulum membrane] | several | - | - | -
t_0347: PI synthase (1-16:0, 2-18:1), endoplasmic reticulum membrane | CDP-diacylglycerol (1-16:0, 2-18:1) + myo-inositol → H+ + CMP + 1-phosphatidyl-1D-myo-inositol (1-16:0, 2-18:1) | endoplasmic reticulum membrane | - | Hanpo2_80878 | -
r_3809: 1-phosphatidyl-1D-myo-inositol (1-16:0, 2-18:1) transport, ER membrane-Golgi membrane | 1-phosphatidyl-1D-myo-inositol (1-16:0, 2-18:1) [endoplasmic reticulum membrane] ⇌ 1-phosphatidyl-1D-myo-inositol (1-16:0, 2-18:1) [Golgi membrane] | several | - | - | -
r_3432: IPC synthase (PI (1-16:0, 2-18:1) ceramide-1 (C24)) | ceramide-1 (C24) [Golgi] + 1-phosphatidyl-1D-myo-inositol (1-16:0, 2-18:1) [Golgi membrane] → inositol-P-ceramide A (C24) [Golgi] + diglyceride (1-16:0, 2-18:1) [Golgi membrane] | several | 2.-.-.- | Hanpo2_16688 and (Hanpo2_16414 or Hanpo2_16571 or Hanpo2_41957) | 18296751, 9092515
r_3440: IPC synthase (PI (1-16:0, 2-18:1) ceramide-1 (C26)) | ceramide-1 (C26) [Golgi] + 1-phosphatidyl-1D-myo-inositol (1-16:0, 2-18:1) [Golgi membrane] → inositol-P-ceramide A (C26) [Golgi] + diglyceride (1-16:0, 2-18:1) [Golgi membrane] | several | 2.-.-.- | Hanpo2_16688 and (Hanpo2_16414 or Hanpo2_16571 or Hanpo2_41957) | 18296751, 9092515
r_3448: IPC synthase (PI (1-16:0, 2-18:1) ceramide-2' (C24)) | ceramide-2' (C24) [Golgi] + 1-phosphatidyl-1D-myo-inositol (1-16:0, 2-18:1) [Golgi membrane] → inositol-P-ceramide B' (C24) [Golgi] + diglyceride (1-16:0, 2-18:1) [Golgi membrane] | several | 2.-.-.- | Hanpo2_16688 and (Hanpo2_16414 or Hanpo2_16571 or Hanpo2_41957) | 18296751, 9092515
r_3456: IPC synthase (PI (1-16:0, 2-18:1) ceramide-2' (C26)) | ceramide-2' (C26) [Golgi] + 1-phosphatidyl-1D-myo-inositol (1-16:0, 2-18:1) [Golgi membrane] → inositol-P-ceramide B' (C26) [Golgi] + diglyceride (1-16:0, 2-18:1) [Golgi membrane] | several | 2.-.-.- | Hanpo2_16688 and (Hanpo2_16414 or Hanpo2_16571 or Hanpo2_41957) | 18296751, 9092515
r_3464: IPC synthase (PI (1-16:0, 2-18:1) ceramide-2 (C24)) | ceramide-2 (C24) [Golgi] + 1-phosphatidyl-1D-myo-inositol (1-16:0, 2-18:1) [Golgi membrane] → inositol-P-ceramide B (C24) [Golgi] + diglyceride (1-16:0, 2-18:1) [Golgi membrane] | several | 2.-.-.- | Hanpo2_16688 and (Hanpo2_16414 or Hanpo2_16571 or Hanpo2_41957) | 18296751, 9092515
r_3472: IPC synthase (PI (1-16:0, 2-18:1) ceramide-2 (C26)) | ceramide-2 (C26) [Golgi] + 1-phosphatidyl-1D-myo-inositol (1-16:0, 2-18:1) [Golgi membrane] → inositol-P-ceramide B (C26) [Golgi] + diglyceride (1-16:0, 2-18:1) [Golgi membrane] | several | 2.-.-.- | Hanpo2_16688 and (Hanpo2_16414 or Hanpo2_16571 or Hanpo2_41957) | 18296751, 9092515
r_3480: IPC synthase (PI (1-16:0, 2-18:1) ceramide-3 (C24)) | ceramide-3 (C24) [Golgi] + 1-phosphatidyl-1D-myo-inositol (1-16:0, 2-18:1) [Golgi membrane] → inositol-P-ceramide C (C24) [Golgi] + diglyceride (1-16:0, 2-18:1) [Golgi membrane] | several | 2.-.-.- | Hanpo2_16688 and (Hanpo2_16414 or Hanpo2_16571 or Hanpo2_41957) | 18296751, 9092515
r_3488: IPC synthase (PI (1-16:0, 2-18:1) ceramide-3 (C26)) | ceramide-3 (C26) [Golgi] + 1-phosphatidyl-1D-myo-inositol (1-16:0, 2-18:1) [Golgi membrane] → inositol-P-ceramide C (C26) [Golgi] + diglyceride (1-16:0, 2-18:1) [Golgi membrane] | several | 2.-.-.- | Hanpo2_16688 and (Hanpo2_16414 or Hanpo2_16571 or Hanpo2_41957) | 18296751, 9092515
r_3496: IPC synthase (PI (1-16:0, 2-18:1) ceramide-4 (C24)) | ceramide-4 (C24) [Golgi] + 1-phosphatidyl-1D-myo-inositol (1-16:0, 2-18:1) [Golgi membrane] → inositol-P-ceramide D (C24) [Golgi] + diglyceride (1-16:0, 2-18:1) [Golgi membrane] | several | 2.-.-.- | Hanpo2_16688 and (Hanpo2_16414 or Hanpo2_16571 or Hanpo2_41957) | 18296751, 9092515
r_3504: IPC synthase (PI (1-16:0, 2-18:1) ceramide-4 (C26)) | ceramide-4 (C26) [Golgi] + 1-phosphatidyl-1D-myo-inositol (1-16:0, 2-18:1) [Golgi membrane] → inositol-P-ceramide D (C26) [Golgi] + diglyceride (1-16:0, 2-18:1) [Golgi membrane] | several | 2.-.-.- | Hanpo2_16688 and (Hanpo2_16414 or Hanpo2_16571 or Hanpo2_41957) | 18296751, 9092515
r_3841: 1-phosphatidyl-1D-myo-inositol (1-16:0, 2-18:1) transport, ER membrane-vacuolar membrane | 1-phosphatidyl-1D-myo-inositol (1-16:0, 2-18:1) [endoplasmic reticulum membrane] ⇌ 1-phosphatidyl-1D-myo-inositol (1-16:0, 2-18:1) [vacuolar membrane] | several | - | - | -
r_2832: phosphatidylinositol 4-kinase (1-16:0, 2-18:1), vacuolar membrane | ATP + 1-phosphatidyl-1D-myo-inositol (1-16:0, 2-18:1) → H+ + ADP + 1-phosphatidyl-1D-myo-inositol 4-phosphate (1-16:0, 2-18:1) | vacuolar membrane | - | Hanpo2_13110 | -
r_3873: 1-phosphatidyl-1D-myo-inositol (1-16:0, 2-18:1) transport, ER membrane-cell envelope | 1-phosphatidyl-1D-myo-inositol (1-16:0, 2-18:1) [endoplasmic reticulum membrane] ⇌ 1-phosphatidyl-1D-myo-inositol (1-16:0, 2-18:1) [cell envelope] | several | - | - | -
r_2824: phosphatidylinositol 4-kinase (1-16:0, 2-18:1), cell envelope | ATP + 1-phosphatidyl-1D-myo-inositol (1-16:0, 2-18:1) → H+ + ADP + 1-phosphatidyl-1D-myo-inositol 4-phosphate (1-16:0, 2-18:1) | cell envelope | - | Hanpo2_13110 or Hanpo2_17481 | -
r_2872: PI 4-P 5-kinase (1-16:0, 2-18:1), cell envelope | ATP + 1-phosphatidyl-1D-myo-inositol 4-phosphate (1-16:0, 2-18:1) → H+ + ADP + 1-phosphatidyl-1D-myo-inositol 4,5-bisphosphate (1-16:0, 2-18:1) | cell envelope | - | - | -
r_3196: PI 4,5-P2 phosphatase (1-16:0, 2-18:1), cell envelope | 1-phosphatidyl-1D-myo-inositol 4,5-bisphosphate (1-16:0, 2-18:1) + H2O → 1-phosphatidyl-1D-myo-inositol 4-phosphate (1-16:0, 2-18:1) + phosphate | cell envelope | - | Hanpo2_17384 or Hanpo2_92152 | -
r_3148: PI 4-P phosphatase (1-16:0, 2-18:1), cell envelope | 1-phosphatidyl-1D-myo-inositol 4-phosphate (1-16:0, 2-18:1) + H2O → 1-phosphatidyl-1D-myo-inositol (1-16:0, 2-18:1) + phosphate | cell envelope | - | Hanpo2_92152 | -
r_3074: PI phospholipase B (1-16:0, 2-18:1), cell envelope | 1-phosphatidyl-1D-myo-inositol (1-16:0, 2-18:1) + H2O → H+ + oleate + 1-acylglycerophosphoinositol (16:0) | cell envelope | - | Hanpo2_15456 | -
r_3078: LPI phospholipase B (16:0), cell envelope | H2O + 1-acylglycerophosphoinositol (16:0) → sn-glycero-3-phosphoinositol + H+ + palmitate | cell envelope | - | Hanpo2_15456 | -
r_3628: 1-phosphatidyl-1D-myo-inositol 4-phosphate (1-16:0, 2-18:1) transport, cell envelope-cytoplasm | 1-phosphatidyl-1D-myo-inositol 4-phosphate (1-16:0, 2-18:1) [cell envelope] ⇌ 1-phosphatidyl-1D-myo-inositol 4-phosphate (1-16:0, 2-18:1) [cytoplasm] | several | - | - | -
t_0497: 1-phosphatidyl-1D-myo-inositol 4-phosphate (1-16:0, 2-18:1) transport, cell envelope-endoplasmic reticulum membrane | 1-phosphatidyl-1D-myo-inositol 4-phosphate (1-16:0, 2-18:1) [cell envelope] ⇌ 1-phosphatidyl-1D-myo-inositol 4-phosphate (1-16:0, 2-18:1) [endoplasmic reticulum membrane] | several | - | - | -
t_0329: PI 4-P phosphatase (1-16:0, 2-18:1), endoplasmic reticulum membrane | H2O + 1-phosphatidyl-1D-myo-inositol 4-phosphate (1-16:0, 2-18:1) → phosphate + 1-phosphatidyl-1D-myo-inositol (1-16:0, 2-18:1) | endoplasmic reticulum membrane | - | Hanpo2_82309 | -
r_3933: 1-phosphatidyl-1D-myo-inositol (1-16:0, 2-18:1) transport, ER membrane-nucleus | 1-phosphatidyl-1D-myo-inositol (1-16:0, 2-18:1) [endoplasmic reticulum membrane] ⇌ 1-phosphatidyl-1D-myo-inositol (1-16:0, 2-18:1) [nucleus] | several | - | - | -
r_2848: phosphatidylinositol 4-kinase (1-16:0, 2-18:1), nucleus | ATP + 1-phosphatidyl-1D-myo-inositol (1-16:0, 2-18:1) → ADP + H+ + 1-phosphatidyl-1D-myo-inositol 4-phosphate (1-16:0, 2-18:1) | nucleus | - | Hanpo2_15090 | -
r_2864: PI 4-P 5-kinase (1-16:0, 2-18:1), nucleus | ATP + 1-phosphatidyl-1D-myo-inositol 4-phosphate (1-16:0, 2-18:1) → ADP + H+ + 1-phosphatidyl-1D-myo-inositol 4,5-bisphosphate (1-16:0, 2-18:1) | nucleus | - | Hanpo2_45305 | -
t_0485: 1-phosphatidyl-1D-myo-inositol 4,5-bisphosphate (1-16:0, 2-18:1) transport, cytoplasm-nucleus | 1-phosphatidyl-1D-myo-inositol 4,5-bisphosphate (1-16:0, 2-18:1) [cytoplasm] ⇌ 1-phosphatidyl-1D-myo-inositol 4,5-bisphosphate (1-16:0, 2-18:1) [nucleus] | several | - | - | -
t_0419: 1-phosphatidyl-1D-myo-inositol (1-16:0, 2-18:1) transport, ER membrane-cytoplasm | 1-phosphatidyl-1D-myo-inositol (1-16:0, 2-18:1) [endoplasmic reticulum membrane] ⇌ 1-phosphatidyl-1D-myo-inositol (1-16:0, 2-18:1) [cytoplasm] | several | - | - | -
t_0656: 1-phosphatidyl-1D-myo-inositol (1-16:0, 2-18:1) [endoplasmic reticulum membrane] SLIME rxn | 1-phosphatidyl-1D-myo-inositol (1-16:0, 2-18:1) [endoplasmic reticulum membrane] → 0.83706 1-phosphatidyl-1D-myo-inositol backbone [cytoplasm] + 0.25642 C16:0 chain [cytoplasm] + 0.28246 C18:1 chain [cytoplasm] | several | - | - | -
r_4065: lipid chain pseudoreaction | 0.00456053 C18:2 chain + 0.00336184 C16:0 chain + 0.00101957 C18:0 chain + 0.00410588 C18:1 chain → lipid chain | cytoplasm | - | - | -
t_0473: 1-phosphatidyl-1D-myo-inositol 4,5-bisphosphate (1-16:0, 2-18:1) transport, cytoplasm-cell envelope | 1-phosphatidyl-1D-myo-inositol 4,5-bisphosphate (1-16:0, 2-18:1) [cytoplasm] ⇌ 1-phosphatidyl-1D-myo-inositol 4,5-bisphosphate (1-16:0, 2-18:1) [cell envelope] | several | - | - | -
t_0348: PI synthase (1-16:0, 2-18:2), endoplasmic reticulum membrane | CDP-diacylglycerol (1-16:0, 2-18:2) + myo-inositol → 1-phosphatidyl-1D-myo-inositol (1-16:0, 2-18:2) + H+ + CMP | endoplasmic reticulum membrane | - | Hanpo2_80878 | -
t_0420: 1-phosphatidyl-1D-myo-inositol (1-16:0, 2-18:2) transport, ER membrane-cytoplasm | 1-phosphatidyl-1D-myo-inositol (1-16:0, 2-18:2) [endoplasmic reticulum membrane] ⇌ 1-phosphatidyl-1D-myo-inositol (1-16:0, 2-18:2) [cytoplasm] | several | - | - | -
t_0426: 1-phosphatidyl-1D-myo-inositol (1-16:0, 2-18:2) transport, ER membrane-cell envelope | 1-phosphatidyl-1D-myo-inositol (1-16:0, 2-18:2) [endoplasmic reticulum membrane] ⇌ 1-phosphatidyl-1D-myo-inositol (1-16:0, 2-18:2) [cell envelope] | several | - | - | -
t_0234: phosphatidylinositol 4-kinase (1-16:0, 2-18:2), cell envelope | 1-phosphatidyl-1D-myo-inositol (1-16:0, 2-18:2) + ATP → 1-phosphatidyl-1D-myo-inositol 4-phosphate (1-16:0, 2-18:2) + H+ + ADP | cell envelope | - | Hanpo2_13110 or Hanpo2_17481 | -
t_0318: PI 4-P 5-kinase (1-16:0, 2-18:2), cell envelope | 1-phosphatidyl-1D-myo-inositol 4-phosphate (1-16:0, 2-18:2) + ATP → 1-phosphatidyl-1D-myo-inositol 4,5-bisphosphate (1-16:0, 2-18:2) + H+ + ADP | cell envelope | - | - | -
t_0306: PI 4,5-P2 phosphatase (1-16:0, 2-18:2), cell envelope | 1-phosphatidyl-1D-myo-inositol 4,5-bisphosphate (1-16:0, 2-18:2) + H2O → 1-phosphatidyl-1D-myo-inositol 4-phosphate (1-16:0, 2-18:2) + phosphate | cell envelope | - | Hanpo2_17384 or Hanpo2_92152 | -
t_0324: PI 4-P phosphatase (1-16:0, 2-18:2), cell envelope | 1-phosphatidyl-1D-myo-inositol 4-phosphate (1-16:0, 2-18:2) + H2O → 1-phosphatidyl-1D-myo-inositol (1-16:0, 2-18:2) + phosphate | cell envelope | - | Hanpo2_92152 | -
t_0342: PI phospholipase B (1-16:0, 2-18:2), cell envelope | 1-phosphatidyl-1D-myo-inositol (1-16:0, 2-18:2) + H2O → linoleate + H+ + 1-acylglycerophosphoinositol (16:0) | cell envelope | - | Hanpo2_15456 | -
t_0492: 1-phosphatidyl-1D-myo-inositol 4-phosphate (1-16:0, 2-18:2) transport, cell envelope-cytoplasm | 1-phosphatidyl-1D-myo-inositol 4-phosphate (1-16:0, 2-18:2) [cell envelope] ⇌ 1-phosphatidyl-1D-myo-inositol 4-phosphate (1-16:0, 2-18:2) [cytoplasm] | several | - | - | -
t_0498: 1-phosphatidyl-1D-myo-inositol 4-phosphate (1-16:0, 2-18:2) transport, cell envelope-endoplasmic reticulum membrane | 1-phosphatidyl-1D-myo-inositol 4-phosphate (1-16:0, 2-18:2) [cell envelope] ⇌ 1-phosphatidyl-1D-myo-inositol 4-phosphate (1-16:0, 2-18:2) [endoplasmic reticulum membrane] | several | - | - | -
t_0330: PI 4-P phosphatase (1-16:0, 2-18:2), endoplasmic reticulum membrane | 1-phosphatidyl-1D-myo-inositol 4-phosphate (1-16:0, 2-18:2) + H2O → 1-phosphatidyl-1D-myo-inositol (1-16:0, 2-18:2) + phosphate | endoplasmic reticulum membrane | - | Hanpo2_82309 | -
t_0432: 1-phosphatidyl-1D-myo-inositol (1-16:0, 2-18:2) transport, ER membrane-Golgi membrane | 1-phosphatidyl-1D-myo-inositol (1-16:0, 2-18:2) [endoplasmic reticulum membrane] ⇌ 1-phosphatidyl-1D-myo-inositol (1-16:0, 2-18:2) [Golgi membrane] | several | - | - | -
t_0438: 1-phosphatidyl-1D-myo-inositol (1-16:0, 2-18:2) transport, ER membrane-nucleus | 1-phosphatidyl-1D-myo-inositol (1-16:0, 2-18:2) [endoplasmic reticulum membrane] ⇌ 1-phosphatidyl-1D-myo-inositol (1-16:0, 2-18:2) [nucleus] | several | - | - | -
t_0246: phosphatidylinositol 4-kinase (1-16:0, 2-18:2), nucleus | 1-phosphatidyl-1D-myo-inositol (1-16:0, 2-18:2) + ATP → 1-phosphatidyl-1D-myo-inositol 4-phosphate (1-16:0, 2-18:2) + ADP + H+ | nucleus | - | Hanpo2_15090 | -
t_0312: PI 4-P 5-kinase (1-16:0, 2-18:2), nucleus | 1-phosphatidyl-1D-myo-inositol 4-phosphate (1-16:0, 2-18:2) + ATP → 1-phosphatidyl-1D-myo-inositol 4,5-bisphosphate (1-16:0, 2-18:2) + ADP + H+ | nucleus | - | Hanpo2_45305 | -
t_0486: 1-phosphatidyl-1D-myo-inositol 4,5-bisphosphate (1-16:0, 2-18:2) transport, cytoplasm-nucleus | 1-phosphatidyl-1D-myo-inositol 4,5-bisphosphate (1-16:0, 2-18:2) [cytoplasm] ⇌ 1-phosphatidyl-1D-myo-inositol 4,5-bisphosphate (1-16:0, 2-18:2) [nucleus] | several | - | - | -
t_0444: 1-phosphatidyl-1D-myo-inositol (1-16:0, 2-18:2) transport, ER membrane-vacuolar membrane | 1-phosphatidyl-1D-myo-inositol (1-16:0, 2-18:2) [endoplasmic reticulum membrane] ⇌ 1-phosphatidyl-1D-myo-inositol (1-16:0, 2-18:2) [vacuolar membrane] | several | - | - | -
t_0240: phosphatidylinositol 4-kinase (1-16:0, 2-18:2), vacuolar membrane | 1-phosphatidyl-1D-myo-inositol (1-16:0, 2-18:2) + ATP → 1-phosphatidyl-1D-myo-inositol 4-phosphate (1-16:0, 2-18:2) + H+ + ADP | vacuolar membrane | - | Hanpo2_13110 | -
t_0657: 1-phosphatidyl-1D-myo-inositol (1-16:0, 2-18:2) [endoplasmic reticulum membrane] SLIME rxn | 1-phosphatidyl-1D-myo-inositol (1-16:0, 2-18:2) [endoplasmic reticulum membrane] → 0.28044 C18:2 chain [cytoplasm] + 0.83504 1-phosphatidyl-1D-myo-inositol backbone [cytoplasm] + 0.25642 C16:0 chain [cytoplasm] | several | - | - | -
t_0474: 1-phosphatidyl-1D-myo-inositol 4,5-bisphosphate (1-16:0, 2-18:2) transport, cytoplasm-cell envelope | 1-phosphatidyl-1D-myo-inositol 4,5-bisphosphate (1-16:0, 2-18:2) [cytoplasm] ⇌ 1-phosphatidyl-1D-myo-inositol 4,5-bisphosphate (1-16:0, 2-18:2) [cell envelope] | several | - | - | -
t_0349: PI synthase (1-18:0, 2-18:1), endoplasmic reticulum membrane | CDP-diacylglycerol (1-18:0, 2-18:1) + myo-inositol → H+ + CMP + 1-phosphatidyl-1D-myo-inositol (1-18:0, 2-18:1) | endoplasmic reticulum membrane | - | Hanpo2_80878 | -
r_3811: 1-phosphatidyl-1D-myo-inositol (1-18:0, 2-18:1) transport, ER membrane-Golgi membrane | 1-phosphatidyl-1D-myo-inositol (1-18:0, 2-18:1) [endoplasmic reticulum membrane] ⇌ 1-phosphatidyl-1D-myo-inositol (1-18:0, 2-18:1) [Golgi membrane] | several | - | - | -
r_3434: IPC synthase (PI (1-18:0, 2-18:1) ceramide-1 (C24)) | ceramide-1 (C24) [Golgi] + 1-phosphatidyl-1D-myo-inositol (1-18:0, 2-18:1) [Golgi membrane] → inositol-P-ceramide A (C24) [Golgi] + diglyceride (1-18:0, 2-18:1) [Golgi membrane] | several | 2.-.-.- | Hanpo2_16688 and (Hanpo2_16414 or Hanpo2_16571 or Hanpo2_41957) | 18296751, 9092515
r_3442: IPC synthase (PI (1-18:0, 2-18:1) ceramide-1 (C26)) | ceramide-1 (C26) [Golgi] + 1-phosphatidyl-1D-myo-inositol (1-18:0, 2-18:1) [Golgi membrane] → inositol-P-ceramide A (C26) [Golgi] + diglyceride (1-18:0, 2-18:1) [Golgi membrane] | several | 2.-.-.- | Hanpo2_16688 and (Hanpo2_16414 or Hanpo2_16571 or Hanpo2_41957) | 18296751, 9092515
r_3450: IPC synthase (PI (1-18:0, 2-18:1) ceramide-2' (C24)) | ceramide-2' (C24) [Golgi] + 1-phosphatidyl-1D-myo-inositol (1-18:0, 2-18:1) [Golgi membrane] → inositol-P-ceramide B' (C24) [Golgi] + diglyceride (1-18:0, 2-18:1) [Golgi membrane] | several | 2.-.-.- | Hanpo2_16688 and (Hanpo2_16414 or Hanpo2_16571 or Hanpo2_41957) | 18296751, 9092515
r_3458: IPC synthase (PI (1-18:0, 2-18:1) ceramide-2' (C26)) | ceramide-2' (C26) [Golgi] + 1-phosphatidyl-1D-myo-inositol (1-18:0, 2-18:1) [Golgi membrane] → inositol-P-ceramide B' (C26) [Golgi] + diglyceride (1-18:0, 2-18:1) [Golgi membrane] | several | 2.-.-.- | Hanpo2_16688 and (Hanpo2_16414 or Hanpo2_16571 or Hanpo2_41957) | 18296751, 9092515
r_3466: IPC synthase (PI (1-18:0, 2-18:1) ceramide-2 (C24)) | ceramide-2 (C24) [Golgi] + 1-phosphatidyl-1D-myo-inositol (1-18:0, 2-18:1) [Golgi membrane] → inositol-P-ceramide B (C24) [Golgi] + diglyceride (1-18:0, 2-18:1) [Golgi membrane] | several | 2.-.-.- | Hanpo2_16688 and (Hanpo2_16414 or Hanpo2_16571 or Hanpo2_41957) | 18296751, 9092515
r_3474: IPC synthase (PI (1-18:0, 2-18:1) ceramide-2 (C26)) | ceramide-2 (C26) [Golgi] + 1-phosphatidyl-1D-myo-inositol (1-18:0, 2-18:1) [Golgi membrane] → inositol-P-ceramide B (C26) [Golgi] + diglyceride (1-18:0, 2-18:1) [Golgi membrane] | several | 2.-.-.- | Hanpo2_16688 and (Hanpo2_16414 or Hanpo2_16571 or Hanpo2_41957) | 18296751, 9092515
r_3482: IPC synthase (PI (1-18:0, 2-18:1) ceramide-3 (C24)) | ceramide-3 (C24) [Golgi] + 1-phosphatidyl-1D-myo-inositol (1-18:0, 2-18:1) [Golgi membrane] → inositol-P-ceramide C (C24) [Golgi] + diglyceride (1-18:0, 2-18:1) [Golgi membrane] | several | 2.-.-.- | Hanpo2_16688 and (Hanpo2_16414 or Hanpo2_16571 or Hanpo2_41957) | 18296751, 9092515
r_3490: IPC synthase (PI (1-18:0, 2-18:1) ceramide-3 (C26)) | ceramide-3 (C26) [Golgi] + 1-phosphatidyl-1D-myo-inositol (1-18:0, 2-18:1) [Golgi membrane] → inositol-P-ceramide C (C26) [Golgi] + diglyceride (1-18:0, 2-18:1) [Golgi membrane] | several | 2.-.-.- | Hanpo2_16688 and (Hanpo2_16414 or Hanpo2_16571 or Hanpo2_41957) | 18296751, 9092515
r_3498: IPC synthase (PI (1-18:0, 2-18:1) ceramide-4 (C24)) | ceramide-4 (C24) [Golgi] + 1-phosphatidyl-1D-myo-inositol (1-18:0, 2-18:1) [Golgi membrane] → inositol-P-ceramide D (C24) [Golgi] + diglyceride (1-18:0, 2-18:1) [Golgi membrane] | several | 2.-.-.- | Hanpo2_16688 and (Hanpo2_16414 or Hanpo2_16571 or Hanpo2_41957) | 18296751, 9092515
r_3506: IPC synthase (PI (1-18:0, 2-18:1) ceramide-4 (C26)) | ceramide-4 (C26) [Golgi] + 1-phosphatidyl-1D-myo-inositol (1-18:0, 2-18:1) [Golgi membrane] → inositol-P-ceramide D (C26) [Golgi] + diglyceride (1-18:0, 2-18:1) [Golgi membrane] | several | 2.-.-.- | Hanpo2_16688 and (Hanpo2_16414 or Hanpo2_16571 or Hanpo2_41957) | 18296751, 9092515
r_3843: 1-phosphatidyl-1D-myo-inositol (1-18:0, 2-18:1) transport, ER membrane-vacuolar membrane | 1-phosphatidyl-1D-myo-inositol (1-18:0, 2-18:1) [endoplasmic reticulum membrane] ⇌ 1-phosphatidyl-1D-myo-inositol (1-18:0, 2-18:1) [vacuolar membrane] | several | - | - | -
r_2834: phosphatidylinositol 4-kinase (1-18:0, 2-18:1), vacuolar membrane | ATP + 1-phosphatidyl-1D-myo-inositol (1-18:0, 2-18:1) → H+ + ADP + 1-phosphatidyl-1D-myo-inositol 4-phosphate (1-18:0, 2-18:1) | vacuolar membrane | - | Hanpo2_13110 | -
r_3875: 1-phosphatidyl-1D-myo-inositol (1-18:0, 2-18:1) transport, ER membrane-cell envelope | 1-phosphatidyl-1D-myo-inositol (1-18:0, 2-18:1) [endoplasmic reticulum membrane] ⇌ 1-phosphatidyl-1D-myo-inositol (1-18:0, 2-18:1) [cell envelope] | several | - | - | -
r_2826: phosphatidylinositol 4-kinase (1-18:0, 2-18:1), cell envelope | ATP + 1-phosphatidyl-1D-myo-inositol (1-18:0, 2-18:1) → H+ + ADP + 1-phosphatidyl-1D-myo-inositol 4-phosphate (1-18:0, 2-18:1) | cell envelope | - | Hanpo2_13110 or Hanpo2_17481 | -
r_2874: PI 4-P 5-kinase (1-18:0, 2-18:1), cell envelope | ATP + 1-phosphatidyl-1D-myo-inositol 4-phosphate (1-18:0, 2-18:1) → H+ + ADP + 1-phosphatidyl-1D-myo-inositol 4,5-bisphosphate (1-18:0, 2-18:1) | cell envelope | - | - | -
r_3198: PI 4,5-P2 phosphatase (1-18:0, 2-18:1), cell envelope | 1-phosphatidyl-1D-myo-inositol 4,5-bisphosphate (1-18:0, 2-18:1) + H2O → 1-phosphatidyl-1D-myo-inositol 4-phosphate (1-18:0, 2-18:1) + phosphate | cell envelope | - | Hanpo2_17384 or Hanpo2_92152 | -
r_3150: PI 4-P phosphatase (1-18:0, 2-18:1), cell envelope | 1-phosphatidyl-1D-myo-inositol 4-phosphate (1-18:0, 2-18:1) + H2O → 1-phosphatidyl-1D-myo-inositol (1-18:0, 2-18:1) + phosphate | cell envelope | - | Hanpo2_92152 | -
r_3076: PI phospholipase B (1-18:0, 2-18:1), cell envelope | 1-phosphatidyl-1D-myo-inositol (1-18:0, 2-18:1) + H2O → H+ + oleate + 1-acylglycerophosphoinositol (18:0) | cell envelope | - | Hanpo2_15456 | -
r_3080: LPI phospholipase B (18:0), cell envelope | H2O + 1-acylglycerophosphoinositol (18:0) → sn-glycero-3-phosphoinositol + H+ + stearate | cell envelope | - | Hanpo2_15456 | -
r_3630: 1-phosphatidyl-1D-myo-inositol 4-phosphate (1-18:0, 2-18:1) transport, cell envelope-cytoplasm | 1-phosphatidyl-1D-myo-inositol 4-phosphate (1-18:0, 2-18:1) [cell envelope] ⇌ 1-phosphatidyl-1D-myo-inositol 4-phosphate (1-18:0, 2-18:1) [cytoplasm] | several | - | - | -
t_0499: 1-phosphatidyl-1D-myo-inositol 4-phosphate (1-18:0, 2-18:1) transport, cell envelope-endoplasmic reticulum membrane | 1-phosphatidyl-1D-myo-inositol 4-phosphate (1-18:0, 2-18:1) [cell envelope] ⇌ 1-phosphatidyl-1D-myo-inositol 4-phosphate (1-18:0, 2-18:1) [endoplasmic reticulum membrane] | several | - | - | -
t_0331: PI 4-P phosphatase (1-18:0, 2-18:1), endoplasmic reticulum membrane | H2O + 1-phosphatidyl-1D-myo-inositol 4-phosphate (1-18:0, 2-18:1) → phosphate + 1-phosphatidyl-1D-myo-inositol (1-18:0, 2-18:1) | endoplasmic reticulum membrane | - | Hanpo2_82309 | -
r_3935: 1-phosphatidyl-1D-myo-inositol (1-18:0, 2-18:1) transport, ER membrane-nucleus | 1-phosphatidyl-1D-myo-inositol (1-18:0, 2-18:1) [endoplasmic reticulum membrane] ⇌ 1-phosphatidyl-1D-myo-inositol (1-18:0, 2-18:1) [nucleus] | several | - | - | -
r_2850: phosphatidylinositol 4-kinase (1-18:0, 2-18:1), nucleus | ATP + 1-phosphatidyl-1D-myo-inositol (1-18:0, 2-18:1) → ADP + H+ + 1-phosphatidyl-1D-myo-inositol 4-phosphate (1-18:0, 2-18:1) | nucleus | - | Hanpo2_15090 | -
r_2866: PI 4-P 5-kinase (1-18:0, 2-18:1), nucleus | ATP + 1-phosphatidyl-1D-myo-inositol 4-phosphate (1-18:0, 2-18:1) → ADP + H+ + 1-phosphatidyl-1D-myo-inositol 4,5-bisphosphate (1-18:0, 2-18:1) | nucleus | - | Hanpo2_45305 | -
t_0487: 1-phosphatidyl-1D-myo-inositol 4,5-bisphosphate (1-18:0, 2-18:1) transport, cytoplasm-nucleus | 1-phosphatidyl-1D-myo-inositol 4,5-bisphosphate (1-18:0, 2-18:1) [cytoplasm] ⇌ 1-phosphatidyl-1D-myo-inositol 4,5-bisphosphate (1-18:0, 2-18:1) [nucleus] | several | - | - | -
t_0421: 1-phosphatidyl-1D-myo-inositol (1-18:0, 2-18:1) transport, ER membrane-cytoplasm | 1-phosphatidyl-1D-myo-inositol (1-18:0, 2-18:1) [endoplasmic reticulum membrane] ⇌ 1-phosphatidyl-1D-myo-inositol (1-18:0, 2-18:1) [cytoplasm] | several | - | - | -
t_0658: 1-phosphatidyl-1D-myo-inositol (1-18:0, 2-18:1) [endoplasmic reticulum membrane] SLIME rxn | 1-phosphatidyl-1D-myo-inositol (1-18:0, 2-18:1) [endoplasmic reticulum membrane] → 0.86512 1-phosphatidyl-1D-myo-inositol backbone [cytoplasm] + 0.28448 C18:0 chain [cytoplasm] + 0.28246 C18:1 chain [cytoplasm] | several | - | - | -
t_0475: 1-phosphatidyl-1D-myo-inositol 4,5-bisphosphate (1-18:0, 2-18:1) transport, cytoplasm-cell envelope | 1-phosphatidyl-1D-myo-inositol 4,5-bisphosphate (1-18:0, 2-18:1) [cytoplasm] ⇌ 1-phosphatidyl-1D-myo-inositol 4,5-bisphosphate (1-18:0, 2-18:1) [cell envelope] | several | - | - | -
t_0350: PI synthase (1-18:0, 2-18:2), endoplasmic reticulum membrane | CDP-diacylglycerol (1-18:0, 2-18:2) + myo-inositol → 1-phosphatidyl-1D-myo-inositol (1-18:0, 2-18:2) + H+ + CMP | endoplasmic reticulum membrane | - | Hanpo2_80878 | -
t_0422: 1-phosphatidyl-1D-myo-inositol (1-18:0, 2-18:2) transport, ER membrane-cytoplasm | 1-phosphatidyl-1D-myo-inositol (1-18:0, 2-18:2) [endoplasmic reticulum membrane] ⇌ 1-phosphatidyl-1D-myo-inositol (1-18:0, 2-18:2) [cytoplasm] | several | - | - | -
t_0428: 1-phosphatidyl-1D-myo-inositol (1-18:0, 2-18:2) transport, ER membrane-cell envelope | 1-phosphatidyl-1D-myo-inositol (1-18:0, 2-18:2) [endoplasmic reticulum membrane] ⇌ 1-phosphatidyl-1D-myo-inositol (1-18:0, 2-18:2) [cell envelope] | several | - | - | -
t_0236: phosphatidylinositol 4-kinase (1-18:0, 2-18:2), cell envelope | 1-phosphatidyl-1D-myo-inositol (1-18:0, 2-18:2) + ATP → 1-phosphatidyl-1D-myo-inositol 4-phosphate (1-18:0, 2-18:2) + H+ + ADP | cell envelope | - | Hanpo2_13110 or Hanpo2_17481 | -
t_0320: PI 4-P 5-kinase (1-18:0, 2-18:2), cell envelope | 1-phosphatidyl-1D-myo-inositol 4-phosphate (1-18:0, 2-18:2) + ATP → 1-phosphatidyl-1D-myo-inositol 4,5-bisphosphate (1-18:0, 2-18:2) + H+ + ADP | cell envelope | - | - | -
t_0308: PI 4,5-P2 phosphatase (1-18:0, 2-18:2), cell envelope | 1-phosphatidyl-1D-myo-inositol 4,5-bisphosphate (1-18:0, 2-18:2) + H2O → 1-phosphatidyl-1D-myo-inositol 4-phosphate (1-18:0, 2-18:2) + phosphate | cell envelope | - | Hanpo2_17384 or Hanpo2_92152 | -
t_0326: PI 4-P phosphatase (1-18:0, 2-18:2), cell envelope | 1-phosphatidyl-1D-myo-inositol 4-phosphate (1-18:0, 2-18:2) + H2O → 1-phosphatidyl-1D-myo-inositol (1-18:0, 2-18:2) + phosphate | cell envelope | - | Hanpo2_92152 | -
t_0344: PI phospholipase B (1-18:0, 2-18:2), cell envelope | 1-phosphatidyl-1D-myo-inositol (1-18:0, 2-18:2) + H2O → linoleate + H+ + 1-acylglycerophosphoinositol (18:0) | cell envelope | - | Hanpo2_15456 | -
t_0494: 1-phosphatidyl-1D-myo-inositol 4-phosphate (1-18:0, 2-18:2) transport, cell envelope-cytoplasm | 1-phosphatidyl-1D-myo-inositol 4-phosphate (1-18:0, 2-18:2) [cell envelope] ⇌ 1-phosphatidyl-1D-myo-inositol 4-phosphate (1-18:0, 2-18:2) [cytoplasm] | several | - | - | -